STXBP1: innate immunity interactions
Curated in InnateDB. Organism: Homo sapiens.

APP interacts with STXBP1 (physical association). coimmunoprecipitation, brain, PMID 16049941; protein array, PMID 21832049
SQSTM1 physically interacts with STXBP1 (physical interaction). pull down, epithelial cell, kidney cell line, PMID 14702098